Causal activity model. Organism: Danio rerio.

1. activity of clvs2 [mutant phenotype: PMID 34874915]
   is causally upstream of or within podocyte development [mutant phenotype: PMID 34874915]
2. activity of clvs2 [mutant phenotype: PMID 34874915]
   is causally upstream of or within renal filtration [mutant phenotype: PMID 34874915]

Gene products: clvs2

Model: Podocyte development enabled by clvs2 Drer